iECO111_1330: Lipopolysaccharide Biosynthesis / Recycling
Organism: Escherichia coli O111:H- str. 11128
56 reactions and 43 genes.

1. Core oligosaccharide lipid A transport via ABC system (periplasm) (COLIPAabcpp)
   ATP [cytosol] + Core oligosaccharide lipid A [cytosol] + H2O [cytosol] => ADP [cytosol] + Core oligosaccharide lipid A [periplasm] + H+ [cytosol] + Phosphate [cytosol]
   Genes: msbA

2. Lipid A core kinase (periplasm) (COLIPAKpp)
   Core oligosaccharide lipid A + Undecaprenyl diphosphate => Core oligosaccharide lipid A diphosphate + Undecaprenyl phosphate  (periplasm)
   Genes: yeiU

3. Core oligosaccharide lipid A diphosphate transport via ABC system (periplasm to extracellular) (COLIPAPabctex)
   ATP [cytosol] + Core oligosaccharide lipid A diphosphate [periplasm] + H2O [cytosol] => ADP [cytosol] + Core oligosaccharide lipid A diphosphate [extracellular space] + H+ [cytosol] + Phosphate [cytosol]
   Genes: lptA and lptB and lptC and lptF and lptG

4. Undecaprenyl phosphate transport (cytoplasm to periplasm) (UDCPPtppi)
   Undecaprenyl phosphate [periplasm] => Undecaprenyl phosphate [cytosol]

5. Undecaprenyl phosphate-L-Ara4FN transferase (UPLA4FNT)
   Undecaprenyl phosphate + Uridine 5''-diphospho-{beta}-4-deoxy-4-formamido-L-arabinose => Undecaprenyl phosphate-4-amino-4-formyl-L-arabinose + UDP  (cytosol)
   Genes: arnC

6. Undecaprenyl phosphate-L-Ara4FN formylase (UPLA4FNF)
   H2O + Undecaprenyl phosphate-4-amino-4-formyl-L-arabinose => Formate + Undecaprenyl phosphate-4-amino-4-deoxy-L-arabinose  (cytosol)
   Genes: arnD

7. Transport (cytoplasm to periplasm) (ULA4Ntppi)
   Undecaprenyl phosphate-4-amino-4-deoxy-L-arabinose [cytosol] => Undecaprenyl phosphate-4-amino-4-deoxy-L-arabinose [periplasm]
   Genes: arnE and arnF

8. 4-amino-4-deoxy-L-arabinotransferase (LPS lipid A modification, periplasmic face of membrane)) (LA4NTpp)
   Core oligosaccharide lipid A + Undecaprenyl phosphate-4-amino-4-deoxy-L-arabinose => 4-Amino-4-deoxy-L-arabinose modified core oligosaccharide lipid A + Undecaprenyl phosphate  (periplasm)
   Genes: arnT

9. Arabinose modified core oligosaccharide lipid A transport via ABC system (periplasm to extracellular) (ACOLIPAabctex)
   4-Amino-4-deoxy-L-arabinose modified core oligosaccharide lipid A [periplasm] + ATP [cytosol] + H2O [cytosol] => 4-Amino-4-deoxy-L-arabinose modified core oligosaccharide lipid A [extracellular space] + ADP [cytosol] + H+ [cytosol] + Phosphate [cytosol]
   Genes: lptA and lptB and lptC and lptF and lptG

10. Core oligosaccharide lipid A transport via ABC system (periplasm to extracellular) (COLIPAabctex)
   ATP [cytosol] + Core oligosaccharide lipid A [periplasm] + H2O [cytosol] => ADP [cytosol] + Core oligosaccharide lipid A [extracellular space] + H+ [cytosol] + Phosphate [cytosol]
   Genes: lptA and lptB and lptC and lptF and lptG

11. Core oligosaccharide lipid A:hexadecanoate transferase (n-C16:0) (extracellular membrane) (LIPAHT2ex)
   Core oligosaccharide lipid A + H+ + Hexadecanoate (n-C16:0) => H2O + Hepta-acylated core oligosaccharide lipid A (E. coli)  (extracellular space)
   Genes: crcA

12. Enterobacterial common antigen (x4) core oligosaccharide lipid A transport via ABC system (periplasm to extracellular) (ECA4COLIPAabctex)
   ATP [cytosol] + (enterobacterial common antigen)x4 core oligosaccharide lipid A [periplasm] + H2O [cytosol] => ADP [cytosol] + (enterobacterial common antigen)x4 core oligosaccharide lipid A [extracellular space] + H+ [cytosol] + Phosphate [cytosol]
   Genes: lptA and lptB and lptC and lptF and lptG

13. Enterobacterial common antigen transferase (flippase, cytoplasm to periplasm) (ECAtpp)
   Undecaprenyl-diphospho N-acetylglucosamine-N-acetylmannosaminuronate-N-acetamido-4,6-dideoxy-D-galactose [cytosol] => Undecaprenyl-diphospho N-acetylglucosamine-N-acetylmannosaminuronate-N-acetamido-4,6-dideoxy-D-galactose [periplasm]
   Genes: wzxE

14. Enterobacterial common antigen polymerase (periplasm) (ECAP1pp)
   2 Undecaprenyl-diphospho N-acetylglucosamine-N-acetylmannosaminuronate-N-acetamido-4,6-dideoxy-D-galactose => (enterobacterial common antigen)x2 undecaprenyl-diphosphate + H+ + Undecaprenyl diphosphate  (periplasm)
   Genes: wzyE and wzzE

15. Enterobacterial common antigen polymerase (periplasm) (ECAP2pp)
   (enterobacterial common antigen)x2 undecaprenyl-diphosphate + Undecaprenyl-diphospho N-acetylglucosamine-N-acetylmannosaminuronate-N-acetamido-4,6-dideoxy-D-galactose => (enterobacterial common antigen)x3 undecaprenyl-diphosphate + H+ + Undecaprenyl diphosphate  (periplasm)
   Genes: wzyE and wzzE

16. Enterobacterial common antigen polymerase (periplasm) (ECAP3pp)
   (enterobacterial common antigen)x3 undecaprenyl-diphosphate + Undecaprenyl-diphospho N-acetylglucosamine-N-acetylmannosaminuronate-N-acetamido-4,6-dideoxy-D-galactose => (enterobacterial common antigen)x4 undecaprenyl-diphosphate + H+ + Undecaprenyl diphosphate  (periplasm)
   Genes: wzyE and wzzE

17. Glucosyltransferase I (LPS core synthesis) (GLCTR1)
   Inner core oligosaccharide lipid A (E coli) + UDPglucose => Glucosyl-inner core oligosaccharide lipid A + H+ + UDP  (cytosol)
   Genes: rfaG

18. KDO(2)-lipid IV A transport via ABC system (periplasm to extracellular) (K2L4Aabctex)
   ATP [cytosol] + H2O [cytosol] + KDO(2)-lipid IV(A) [periplasm] => ADP [cytosol] + H+ [cytosol] + KDO(2)-lipid IV(A) [extracellular space] + Phosphate [cytosol]
   Genes: lptA and lptB and lptC and lptF and lptG

19. 3-deoxy -D-manno-octulosonic -acid 8-phosphate synthase (KDOPS), EC 2.5.1.55
   D-Arabinose 5-phosphate + H2O + Phosphoenolpyruvate => 3-Deoxy-D-manno-octulosonate 8-phosphate + Phosphate  (cytosol)
   Genes: kdsA

20. 3-deoxy-manno-octulosonate-8-phosphatase (KDOPP), EC 3.1.3.45
   H2O + 3-Deoxy-D-manno-octulosonate 8-phosphate => 3-Deoxy-D-manno-2-octulosonate + Phosphate  (cytosol)
   Genes: kdsC

21. 3-deoxy-manno-octulosonate cytidylyltransferase (KDOCT2), EC 2.7.7.38
   CTP + 3-Deoxy-D-manno-2-octulosonate => CMP-3-deoxy-D-manno-octulosonate + Diphosphate  (cytosol)
   Genes: kdsB

22. 3-deoxy-D-manno-octulosonic acid transferase (MOAT), EC 2.4.99.12
   CMP-3-deoxy-D-manno-octulosonate + 2,3,2'3'-Tetrakis(beta-hydroxymyristoyl)-D-glucosaminyl-1,6-beta-D-glucosamine 1,4'-bisphosphate => CMP + H+ + KDO-lipid IV(A)  (cytosol)
   Genes: kdtA

23. 3-deoxy-D-manno-octulosonic acid transferase (MOAT2), EC 2.4.99.13
   CMP-3-deoxy-D-manno-octulosonate + KDO-lipid IV(A) => CMP + H+ + KDO(2)-lipid IV(A)  (cytosol)
   Genes: kdtA

24. Endotoxin Synthesis (lauroyl transferase) (EDTXS1), EC 2.3.1.241
   Dodecanoyl-ACP (n-C12:0ACP) + KDO(2)-lipid IV(A) => Acyl carrier protein + KDO(2)-lipid IV(A) with laurate  (cytosol)
   Genes: lpxL

25. UDP-N-acetylglucosamine acyltransferase (UAGAAT), EC 2.3.1.129
   (R)-3-Hydroxytetradecanoyl-[acyl-carrier protein] + UDP-N-acetyl-D-glucosamine <=> Acyl carrier protein + UDP-3-O-(3-hydroxytetradecanoyl)-N-acetylglucosamine  (cytosol)
   Genes: acpP and lpxA

26. UDP-3-O-acetylglucosamine deacetylase (UHGADA), EC 3.5.1.108
   H2O + UDP-3-O-(3-hydroxytetradecanoyl)-N-acetylglucosamine => Acetate + UDP-3-O-(3-hydroxytetradecanoyl)-D-glucosamine  (cytosol)
   Genes: lpxC

27. UDP-3-O-(3-hydroxymyristoyl)glucosamine acyltransferase (U23GAAT), EC 2.3.1.191
   (R)-3-Hydroxytetradecanoyl-[acyl-carrier protein] + UDP-3-O-(3-hydroxytetradecanoyl)-D-glucosamine => Acyl carrier protein + H+ + UDP-2,3-bis(3-hydroxytetradecanoyl)glucosamine  (cytosol)
   Genes: lpxD

28. Lipid A disaccaride synthase (LPADSS), EC 2.4.1.182
   2,3-Bis(3-hydroxytetradecanoyl)-beta-D-glucosaminyl 1-phosphate + UDP-2,3-bis(3-hydroxytetradecanoyl)glucosamine => H+ + Lipid A Disaccharide + UDP  (cytosol)
   Genes: lpxB

29. Tetraacyldisaccharide 4'kinase (TDSK), EC 2.7.1.130
   ATP + Lipid A Disaccharide => ADP + H+ + 2,3,2'3'-Tetrakis(beta-hydroxymyristoyl)-D-glucosaminyl-1,6-beta-D-glucosamine 1,4'-bisphosphate  (cytosol)
   Genes: lpxK

30. UDP-sugar hydrolase (USHD), EC 3.6.1.54
   H2O + UDP-2,3-bis(3-hydroxytetradecanoyl)glucosamine => 2 H+ + 2,3-Bis(3-hydroxytetradecanoyl)-beta-D-glucosaminyl 1-phosphate + UMP  (cytosol)
   Genes: lpxH

31. Endotoxin Synthesis (myristoyl transferase) (EDTXS2), EC 2.3.1.243
   KDO(2)-lipid IV(A) with laurate + Myristoyl-ACP (n-C14:0ACP) => Acyl carrier protein + KDO(2)-lipid (A)  (cytosol)
   Genes: lpxM

32. Heptosyltransferase I (LPS core synthesis) (HEPT1), EC 2.4
   ADP-L-glycero-D-manno-heptose + KDO(2)-lipid (A) => ADP + H+ + Heptosyl-kdo2-lipidA  (cytosol)
   Genes: rfaC

33. Heptosyltransferase II (LPS core synthesis) (HEPT2), EC 2
   ADP-L-glycero-D-manno-heptose + Heptosyl-kdo2-lipidA => ADP + H+ + Heptosyl-heptosyl-kdo2-lipidA  (cytosol)
   Genes: rfaF

34. LPS heptose kinase I (LPS core synthesis) (HEPK1)
   ATP + Heptosyl-heptosyl-kdo2-lipidA => ADP + H+ + Phospho-heptosyl-heptosyl-kdo2-lipidA  (cytosol)
   Genes: rfaP

35. Heptosyltransferase III (LPS core synthesis) (HEPT3)
   ADP-L-glycero-D-manno-heptose + Phospho-heptosyl-heptosyl-kdo2-lipidA => ADP + H+ + Heptosyl-phospho-heptosyl-heptosyl-kdo2-lipidA  (cytosol)
   Genes: rfaQ

36. Lipid A transport via ABC system (periplasm) (LIPAabcpp)
   ATP [cytosol] + H2O [cytosol] + KDO(2)-lipid (A) [cytosol] => ADP [cytosol] + H+ [cytosol] + KDO(2)-lipid (A) [periplasm] + Phosphate [cytosol]
   Genes: msbA

37. Lipid A transport via ABC system (periplasm to extracellular) (LIPAabctex)
   ATP [cytosol] + H2O [cytosol] + KDO(2)-lipid (A) [periplasm] => ADP [cytosol] + H+ [cytosol] + KDO(2)-lipid (A) [extracellular space] + Phosphate [cytosol]
   Genes: lptA and lptB and lptC and lptF and lptG

38. Lipid A:hexadecanoate transferase (n-C16:0) (extracellular membrane) (LIPAHTex)
   H+ + Hexadecanoate (n-C16:0) + KDO(2)-lipid (A) => H2O + Hepta-acylated KDO(2)-lipid (A)  (extracellular space)
   Genes: crcA

39. Phosphoethanolamine transferase (c-C16:1) (PETNT161pp)
   KDO(2)-lipid (A) + Phosphatidylethanolamine (dihexadec-9enoyl, n-C16:1) => 1,2-Diacyl-sn-glycerol (dihexadec-9-enoyl, n-C16:1) + Phosphoethanolamine KDO(2)-lipid (A)  (periplasm)
   Genes: eptB

40. Phosphoethanolamine lipid A transport via ABC system (periplasm to extracellular) (ENLIPAabctex)
   ATP [cytosol] + Phosphoethanolamine KDO(2)-lipid (A) [periplasm] + H2O [cytosol] => ADP [cytosol] + Phosphoethanolamine KDO(2)-lipid (A) [extracellular space] + H+ [cytosol] + Phosphate [cytosol]
   Genes: lptA and lptB and lptC and lptF and lptG

41. Phosphoethanolamine transferase (c-C16:1) (PETNT181pp)
   KDO(2)-lipid (A) + Phosphatidylethanolamine (dioctadec-11-enoyl, n-C18:1) => 1,2-Diacyl-sn-glycerol (dioctadec-11-enoyl, n-C18:1) + Phosphoethanolamine KDO(2)-lipid (A)  (periplasm)
   Genes: eptB

42. Endotoxin Synthesis (palmitoleoyl ACP) (EDTXS3)
   Cis-hexadec-9-enoyl-[acyl-carrier protein] (n-C16:1) + KDO(2)-lipid IV(A) => Acyl carrier protein + KDO(2)-lipid IV(A) with palmitoleoyl  (cytosol)
   Genes: ddg

43. Endotoxin Synthesis (myristoyl transferase) (EDTXS4)
   KDO(2)-lipid IV(A) with palmitoleoyl + Myristoyl-ACP (n-C14:0ACP) => Acyl carrier protein + Cold adapted KDO(2)-lipid (A)  (cytosol)
   Genes: lpxM

44. Lipid (cold) A transport via ABC system (periplasm) (LIPACabcpp)
   ATP [cytosol] + H2O [cytosol] + Cold adapted KDO(2)-lipid (A) [cytosol] => ADP [cytosol] + H+ [cytosol] + Cold adapted KDO(2)-lipid (A) [periplasm] + Phosphate [cytosol]
   Genes: msbA

45. Cold lipid A transport via ABC system (periplasm to extracellular) (CLIPAabctex)
   ATP [cytosol] + H2O [cytosol] + Cold adapted KDO(2)-lipid (A) [periplasm] => ADP [cytosol] + H+ [cytosol] + Cold adapted KDO(2)-lipid (A) [extracellular space] + Phosphate [cytosol]
   Genes: lptA and lptB and lptC and lptF and lptG

46. Rhamanosyl-N-acetylglucosamyl-undecaprenyl diphosphate O-acetyltransferase (LPS O16 antigen biosynthesis) (O16AT)
   Acetyl-CoA + Rhamanosyl-N-acetylglucosamyl-undecaprenyl diphosphate => O-acetyl-rhamanosyl-N-acetylglucosamyl-undecaprenyl diphosphate + Coenzyme A  (cytosol)
   Genes: wbbJ

47. Glucosyltransferase II (LPS O16 antigen biosynthesis) (O16GLCT2)
   Galactofuranosyl-glucosyl-O-acetyl-rhamanosyl-N-acetylglucosamyl-undecaprenyl diphosphate + UDPglucose => H+ + O16 antigen undecaprenyl diphosphate + UDP  (cytosol)

48. O16 antigen (x4) core oligosaccharide lipid A transport via ABC system (periplasm to extracellular) (O16A4COLIPAabctex)
   ATP [cytosol] + H2O [cytosol] + (O16 antigen)x4 core oligosaccharide lipid A [periplasm] => ADP [cytosol] + H+ [cytosol] + (O16 antigen)x4 core oligosaccharide lipid A [extracellular space] + Phosphate [cytosol]
   Genes: lptA and lptB and lptC and lptF and lptG

49. Sedoheptulose 7-phosphate isomerase (S7PI), EC 5.3.1.28
   Sedoheptulose 7-phosphate => D-Glycero-D-manno-heptose 7-phosphate  (cytosol)
   Genes: lpcA

50. D-glycero-D-manno-heptose 7-phosphate kinase (GMHEPK)
   ATP + D-Glycero-D-manno-heptose 7-phosphate => ADP + D-Glycero-D-manno-heptose 1,7-bisphosphate + H+  (cytosol)
   Genes: rfaE

51. D-glycero-D-manno-heptose 1,7-bisphosphate phosphatase (GMHEPPA)
   D-Glycero-D-manno-heptose 1,7-bisphosphate + H2O => D-Glycero-D-manno-heptose 1-phosphate + Phosphate  (cytosol)
   Genes: gmhB

52. D-glycero-D-manno-hepose 1-phosphate adenyltransferase (GMHEPAT), EC 2.7.7.70
   ATP + D-Glycero-D-manno-heptose 1-phosphate + H+ => ADP-D-glycero-D-manno-heptose + Diphosphate  (cytosol)
   Genes: rfaE

53. ADP-D-glycero-D-manno-heptose epimerase (AGMHE), EC 5.1.3.20
   ADP-D-glycero-D-manno-heptose => ADP-L-glycero-D-manno-heptose  (cytosol)
   Genes: rfaD

54. UDP-glucuronate C-4'' decarboxylase (UDPGDC), EC 1.1.1.305
   Nicotinamide adenine dinucleotide + UDP-D-glucuronate => CO2 + Nicotinamide adenine dinucleotide - reduced + UDP-4-keto-pyranose  (cytosol)
   Genes: arnA

55. UDP-4''-ketopentose:UDP-4-amino-4-deoxy-L-arabinose aminotransferase (UDPKAAT), EC 2.6.1.87
   L-Glutamate + UDP-4-keto-pyranose <=> 2-Oxoglutarate + Uridine 5''-diphospho-{beta}-4-deoxy-4-amino-L-arabinose  (cytosol)
   Genes: arnB

56. UDP-L-Ara4N formyltransferase (ULA4NFT), EC 2.1.2.13
   10-Formyltetrahydrofolate + Uridine 5''-diphospho-{beta}-4-deoxy-4-amino-L-arabinose => H+ + 5,6,7,8-Tetrahydrofolate + Uridine 5''-diphospho-{beta}-4-deoxy-4-formamido-L-arabinose  (cytosol)
   Genes: arnA